A drug

Properties
  Formula: C6286H9802N1860O1918S100
  Exact mass: 145231.8720
  Mol weight: 145325.15
  Type: Peptide
  Sequence: AAGGILHLEL LVAVGPDVFQ AHQEDTERYV LTNLNIGAEL LRDPSLGAQF RVHLVKMVIL TEPEGAPNIT ANLTSSLLSV CGWSQTINPE DDTDPGHADL VLYITRFDLE LPDGNRQVRG VTQLGGACSP TWSCLITEDT GFDLGVTIAH EIGHSFGLEH DGAPGSGCGP SGHVMASDGA APRAGLAWSP CSRRQLLSLL SAGRARCVWD PPRPQPGSAG HPPDAQPGLY YSANEQCRVA FGPKAVACTF AREHLDMCQA LSCHTDPLDQ SSCSRLLVPL LDGTECGVEK WCSKGRCRSL VELTPIAAVH GRWSSWGPRS PCSRSCGGGV VTRRRQCNNP RPAFGGRACV GADLQAEMCN TQACEKTQLE FMSQQCARTD GQPLRSSPGG ASFYHWGAAV PHSQGDALCR HMCRAIGESF IMKRGDSFLD GTRCMPSGPR EDGTLSLCVS GSCRTFGCDG RMDSQQVWDR CQVCGGDNST CSPRKGSFTA GRAREYVTFL TVTPNLTSVY IANHRPLFTH LAVRIGGRYV VAGKMSISPN TTYPSLLEDG RVEYRVALTE DRLPRLEEIR IWGPLQEDAD IQVYRRYGEE YGNLTRPDIT FTYFQPKPRQ AWVWAAVRGP CSVSCGAGLR WVNYSCLDQA RKELVETVQC QGSQQPPAWP EACVLEPCPP YWAVGDFGPC SASCGGGLRE RPVRCVEAQG SLLKTLPPAR CRAGAQQPAV ALETCNPQPC PARWEVSEPS SCTSAGGAGL ALENETCVPG ADGLEAPVTE GPGSVDEKLP APEPCVGMSC PPGWGHLDAT SAGEKAPSPW GSIRTGAQAA HVWTPAAGSC SVSCGRGLME LRFLCMDSAL RVPVQEELCG LASKPGSRRE VCQAVPCPAR WQYKLAACSV SCGRGVVRRI LYCARAHGED DGEEILLDTQ CQGLPRPEPQ EACSLEPCPP RWKVMSLGPC SASCGLGTAR RSVACVQLDQ GQDVEVDEAA CAALVRPEAS VPCLIADCTY RWHVGTWMEC SVSCGDGIQR RRDTCLGPQA QAPVPADFCQ HLPKPVTVRG CWAGPCVGQG TPSLVPHEEA AAPGRTTATP AGASLEWSQA RGLLFSPAPQ PRRLLPGPQE NSVQSSACGR QHLEPTGTID MRGPGQADCA VAIGRPLGEV VTLRVLESSL NCSAGDMLLL WGRLTWRKMC RKLLDMTFSS KTNTLVVRQR CGRPGGGVLL RYGSQLAPET FYRECDMQLF GPWGEIVSPS LSPATSNAGG CRLFINVAPH ARIAIHALAT NMGAGTEGAN ASYILIRDTH SLRTTAFHGQ QVLYWESESS QAEMEFSEGF LKAQASLRGQ YWTLQSWVPE MQDPQSWKGK EGT (Disulfide bridge: 81-134, 128-207, 168-191, 237-263, 248-273, 258-292, 322-359, 326-364, 337-349, 376-413, 409-448, 434-453, 471-481, 621-625, 636-650, 663-668, 695-711, 742-753, 785-790, 845-859, 903-921, 965-981, 1025-1039, 1118-1139, 1162-1180, 1225-1251)

Efficacy
  Enzyme replacement (metalloproteinase)

Targets
  ADAMTS13

Pathways of the targets
  Platelet activation (hsa04611)

This drug is Apadamtase alfa (INN).
KEGG drug D12569
Also called: Apadamtase alfa (genetical recombination) (JAN)

Classification
  Target-based classification of drugs > Peptidases and inhibitors > Metallo peptidases > Family M12 > ADAMTS13

Comment
  Product (mixture): D12835<JP/US>

Cross-references
  CAS: 2086325-24-6
  PubChem: 497620982
